Rienksma2014 - Genome-scale constraint-based metabolic model of M.tuberculosis (BioModels MODEL1411110000): Riboflavin metabolism
Organism: Mycobacterium tuberculosis
11 reactions and 8 genes.

1. R07281 (RIBA1), EC 4.1.99.12
   D-Ribulose 5-phosphate → Formate + L-3,4-Dihydroxybutan-2-one 4-phosphate  (cytoplasm)
   Genes: Rv1940

2. R04457 (RIBH), EC 2.5.1.78
   5-Amino-6-(5-phosphoribosylamino)uracil + L-3,4-Dihydroxybutan-2-one 4-phosphate → Orthophosphate + 2 H2O + 6,7-Dimethyl-8-(D-ribityl)lumazine  (cytoplasm)
   Genes: Rv1416

3. R00066 (RIBC), EC 2.5.1.9
   2 6,7-Dimethyl-8-(D-ribityl)lumazine → Riboflavin + 5-Amino-6-(5-phosphoribosylamino)uracil  (cytoplasm)
   Genes: Rv1412

4. R00549 (RIBF1), EC 2.7.1.26
   ATP + Riboflavin → ADP + FMN  (cytoplasm)
   Genes: Rv2786c

5. R00161 (RIBF2), EC 2.7.7.2
   ATP + FMN → Diphosphate + FAD  (cytoplasm)
   Genes: Rv2786c

6. R05705 (FMN), EC 1.5.1.39
   NAD+ + Reduced FMN ⇌ H+ + NADH + FMN  (cytoplasm)

7. R00548 (RIBFL), EC 3.1.3.2
   H2O + FMN ⇌ Orthophosphate + Riboflavin  (cytoplasm)
   Genes: Rv3310

8. R00425 (RIBA2), EC 3.5.4.25
   3 H2O + GTP → Formate + Diphosphate + 2,5-Diamino-6-(5-phospho-D-ribosylamino)pyrimidin-4(3H)-one  (cytoplasm)
   Genes: Rv1415 or Rv1940

9. R03459 (RIBD2), EC 3.5.4.26
   H2O + 2,5-Diamino-6-(5-phospho-D-ribosylamino)pyrimidin-4(3H)-one → NH3 + 5-Amino-6-(5-phosphoribosylamino)uracil  (cytoplasm)
   Genes: Rv2671 or Rv1409

10. R03458 (RIBD1), EC 1.1.1.193
   H+ + NADPH + 5-Amino-6-(5-phosphoribosylamino)uracil → NADP+ + 5-Amino-6-(5-phospho-D-ribitylamino)uracil  (cytoplasm)
   Genes: Rv2671 or Rv1409

11. R07280 (A6RP), EC 3.1.3.-
   H2O + 5-Amino-6-(5-phospho-D-ribitylamino)uracil → Orthophosphate + 5-Amino-6-(5-phosphoribosylamino)uracil  (cytoplasm)